let-6 (WB:WBGene00002284)
GO-CAM causal activity model. Organism: Caenorhabditis elegans.

Annotated activities:
- WBGene00002284 acts causally upstream of or within nematode larval development [PMID 574105]